Organism: Rickettsia rickettsii (strain Sheila Smith)

Sub-pathway: heme O from protoheme
Step 1 of 1: Protoheme IX farnesyltransferase, gene ctaB (A1G_02655), UniProt A8GRQ1, EC 2.5.1.141
  heme b + (2E,6E)-farnesyl diphosphate + H2O = Fe(II)-heme o + diphosphate [RHEA:28070]
  Location: Cell inner membrane; Multi-pass membrane protein
  Function: Converts heme B (protoheme IX) to heme O by substitution of the vinyl group on carbon 2 of heme B porphyrin ring with a hydroxyethyl farnesyl side group.
  Evidence for the pathway: by sequence model

Pathway: heme O biosynthesis (porphyrin-containing compound metabolism) in Rickettsia rickettsii (strain Sheila Smith).
